Functional consequences of mitochondrial remodeling in cancer-associated fibroblasts during colorectal cancer progression
Mitochondrial Metabolic Reprogramming in Colorectal Cancer-Associated Fibroblasts: An Up-to-Date Review. Ying Li, et al. Cancers (Basel). 2026 Jun;18(11). PMC13255925, F4

Functional consequences of mitochondrial remodeling in cancer-associated fibroblasts during colorectal cancer progression. Schematic illustration of how mitochondrial reprogramming in cancer-associated fibroblasts (CAFs) drives tumor progression and therapy resistance. Mitochondrial stress induces mtDNA release and activates the cGAS–STING pathway, promoting IL-6/IL-10 production and immunosuppressive Treg recruitment. Enhanced TCA cycle activity and ATP production provide metabolic support for tumor growth. Meanwhile, mitochondrial dysfunction triggers MOMP and mitophagy, but incomplete caspase activation results in apoptosis resistance. Upregulation of UCP2 further reduces mitochondrial ROS and supports redox adaptation. Collectively, these processes contribute to immune evasion, tumor growth, and resistance to cell death. Created in BioRender. Jeon, J. (2026) https://BioRender.com/fpewrh1 (accessd on 4 May 2026). Abbreviations: CAF, cancer-associated fibroblast; mtDNA, mitochondrial DNA; TCA, tricarboxylic acid cycle; ATP, adenosine triphosphate; ADP, adenosine diphosphate; ROS, reactive oxygen species; UCP2, uncoupling protein 2; Cyt c, cytochrome c; cGAS, cyclic GMP–AMP synthase; STING, stimulator of interferon genes; IL-6, interleukin-6; IL-10, interleukin-10; Treg, regulatory T cell; CD8+ T cell, CD8-positive T lymphocyte; MOMP, mitochondrial outer membrane permeabilization
